Benzene
Clarias gariepinus, Comparative Toxicogenomics Database, MeSH D001554

Benzene results in decreased activity of protein:
- ALPL (PMID 19457444)
